One subsystem of OptFlux repository model iOD907, a genome-scale metabolic model of Kluyveromyces lactis NRRL Y-1140: 760 reactions and 262 genes (part 1 of 8).

- C00441_L-Aspartate 4-semialdehyde_C4H7NO3 [mitochondrial] → C00441_L-Aspartate 4-semialdehyde_C4H7NO3 [cytoplasmic]. T00120 4513 C4 (1.0L-Aspartate4-semialdehyde(MITO)=>1.0L-Aspartate4-semialdehyde(CYTO)), encoded by KLLA0F15325g.
- C00441_L-Aspartate 4-semialdehyde_C4H7NO3 [cytoplasmic] ⇌ C00441_L-Aspartate 4-semialdehyde_C4H7NO3 [extracellular]. T00016 4513 C9 (1.0L-Aspartate4-semialdehyde(CYTO)<=>1.0L-Aspartate4-semialdehyde(EXTR)), encoded by GRP78_KLLA0D09559g or KLLA0E15423g.
- C00441_L-Aspartate 4-semialdehyde_C4H7NO3 [mitochondrial] ⇌ C00441_L-Aspartate 4-semialdehyde_C4H7NO3 [cytoplasmic]. T00016 4513 C4 (1.0L-Aspartate4-semialdehyde(MITO)<=>1.0L-Aspartate4-semialdehyde(CYTO)), encoded by KLLA0E15423g.
- C00233 4-Methyl-2-oxopentanoate [mitochondrial] ⇌ C00233 4-Methyl-2-oxopentanoate [cytoplasmic]. T00016 2092 C4 (1.04-Methyl-2-oxopentanoate(MITO)<=>1.04-Methyl-2-oxopentanoate(CYTO)), encoded by KLLA0E15423g.
- C00233 4-Methyl-2-oxopentanoate [cytoplasmic] ⇌ C00233 4-Methyl-2-oxopentanoate [extracellular]. T00016 2092 C9 (1.04-Methyl-2-oxopentanoate(CYTO)<=>1.04-Methyl-2-oxopentanoate(EXTR)), encoded by GRP78_KLLA0D09559g or KLLA0E15423g.
- C00311 Isocitrate [mitochondrial] ⇌ C00311 Isocitrate [cytoplasmic]. T00016 2264 C4 (1.0Isocitrate(MITO)<=>1.0Isocitrate(CYTO)), encoded by KLLA0E15423g.
- C00311 Isocitrate [extracellular] + C00080 H+ [extracellular] + C00042 Succinate [cytoplasmic] ⇌ C00311 Isocitrate [cytoplasmic] + C00080 H+ [cytoplasmic] + C00042 Succinate [extracellular]. T01348 C9 (1.0Isocitrate(EXTR)+1.0H+(EXTR)+1.0Succinate(CYTO)<=>1.0Isocitrate(CYTO)+1.0H+(CYTO)+1.0Succinate(EXTR)), encoded by AAC_KLLA0E12365g or KLLA0B12826g or KLLA0D04950g or KLLA0D07073g or KLLA0D15015g or KLLA0E02817g or KLLA0E08911g or KLLA0E09703g or KLLA0E15445g or KLLA0F04697g.
- C00036 Oxaloacetate [cytoplasmic] + C00080 H+ [cytoplasmic] ⇌ C00036 Oxaloacetate [mitochondrial] + C00080 H+ [mitochondrial]. T01268 C4 (1.0Oxaloacetate(CYTO)+1.0H+(CYTO)<=>1.0Oxaloacetate(MITO)+1.0H+(MITO)), encoded by AAC_KLLA0E12365g or KLLA0B12826g or KLLA0D04950g or KLLA0D07073g or KLLA0D15015g or KLLA0E09703g or KLLA0E15445g or KLLA0F04697g.
- C00322 2-Oxoadipate [cytoplasmic] + C00080 H+ [mitochondrial] ⇌ C00322 2-Oxoadipate [mitochondrial] + C00080 H+ [cytoplasmic]. T01262 C4 (1.02-Oxoadipate(CYTO)+1.0H+(MITO)<=>1.02-Oxoadipate(MITO)+1.0H+(CYTO)), encoded by AAC_KLLA0E12365g or KLLA0B12826g or KLLA0D04950g or KLLA0D07073g or KLLA0D15015g or KLLA0E09703g or KLLA0E15445g or KLLA0F04697g.
- C00189 Ethanolamine [extracellular] + C00080 H+ [extracellular] ⇌ C00189 Ethanolamine [cytoplasmic] + C00080 H+ [cytoplasmic]. T01470 C7 (1.0Ethanolamine(EXTR)+1.0H+(EXTR)<=>1.0Ethanolamine(CYTO)+1.0H+(CYTO)), encoded by KLLA0A06886g or KLLA0A06930g or KLLA0A11770g or KLLA0F01012g or KLLA0F27093g.
- C04549_1-Phosphatidyl-1D-myo-inositol 3-phosphate_C11H18O16P2R2 [extracellular] + C00080 H+ [extracellular] ⇌ C04549_1-Phosphatidyl-1D-myo-inositol 3-phosphate_C11H18O16P2R2 [cytoplasmic] + C00080 H+ [cytoplasmic]. T00831 23 0 C7 (1.01-Phosphatidyl-1D-myo-inositol3-phosphate(EXTR)+1.0H+(EXTR)<=>1.01-Phosphatidyl-1D-myo-inositol3-phosphate(CYTO)+1.0H+(CYTO)), encoded by KLLA0A01694g or KLLA0C12309g.
- C01194 1-Phosphatidyl-D-myo-inositol [extracellular] + C00080 H+ [extracellular] ⇌ C01194 1-Phosphatidyl-D-myo-inositol [cytoplasmic] + C00080 H+ [cytoplasmic]. T00831 1 0 C7 (1.01-Phosphatidyl-D-myo-inositol(EXTR)+1.0H+(EXTR)<=>1.01-Phosphatidyl-D-myo-inositol(CYTO)+1.0H+(CYTO)), encoded by KLLA0A01694g or KLLA0C12309g.
- C00080 H+ [cytoplasmic] + C00064 L-Glutamine [extracellular] ⇌ C00080 H+ [extracellular] + C00064 L-Glutamine [cytoplasmic]. T01487 C7 (1.0H+(CYTO)+1.0L-Glutamine(EXTR)<=>1.0H+(EXTR)+1.0L-Glutamine(CYTO)), encoded by KLLA0A04631g or KLLA0A06886g or KLLA0A06930g or KLLA0B00352g or KLLA0B06798g or KLLA0B13233g or KLLA0C18931g or KLLA0D19941g or KLLA0E00507g or KLLA0E03829g or KLLA0E09637g or KLLA0E09879g or KLLA0E16281g or KLLA0E24113g or KLLA0F03311g or KLLA0F07645g or KLLA0F13684g or KLLA0F17776g or KLLA0F18106g.
- C00037 Glycine [extracellular] + C00080 H+ [extracellular] → C00037 Glycine [cytoplasmic] + C00080 H+ [cytoplasmic]. T00896 C7 (1.0Glycine(EXTR)+1.0H+(EXTR)=>1.0Glycine(CYTO)+1.0H+(CYTO)), encoded by KLLA0A06666g or KLLA0A06886g or KLLA0A06930g or KLLA0A10813g or KLLA0A11770g or KLLA0B00385g or KLLA0B06776g or KLLA0B09922g or KLLA0B14685g or KLLA0C01606g or KLLA0C02277g or KLLA0C02343g or KLLA0C02365g or KLLA0C13277g or KLLA0C15521g or KLLA0C15873g or KLLA0D16830g or KLLA0E00507g or KLLA0E06931g or KLLA0E08559g or KLLA0E12959g or KLLA0E13795g or KLLA0E14675g or KLLA0E16281g or KLLA0E24993g or KLLA0F01012g or KLLA0F04125g or KLLA0F04257g or KLLA0F23419g or KLLA0F27093g.
- C00002 ATP [cytoplasmic] + C00001 H2O [cytoplasmic] + C00037 Glycine [cytoplasmic] → C00009 Orthophosphate [cytoplasmic] + C00008 ADP [cytoplasmic] + C00037 Glycine [extracellular]. T02578 0 0 2391 0 0 C7 (1.0ATP(CYTO)+1.0H2O(CYTO)+1.0Glycine(CYTO)=>1.0Orthophosphate(CYTO)+1.0ADP(CYTO)+1.0Glycine(EXTR)), encoded by KLLA0D04554g or KLLA0F21692g.
- C00009 Orthophosphate [mitochondrial] + C00042 Succinate [cytoplasmic] ⇌ C00009 Orthophosphate [cytoplasmic] + C00042 Succinate [mitochondrial]. T01261 C4 (1.0Orthophosphate(MITO)+1.0Succinate(CYTO)<=>1.0Orthophosphate(CYTO)+1.0Succinate(MITO)), encoded by KLLA0B12826g or KLLA0D04950g or KLLA0D07073g or KLLA0D15015g or KLLA0F04697g.
- C00009 Orthophosphate [extracellular] + C00080 H+ [extracellular] ⇌ C00009 Orthophosphate [cytoplasmic] + C00080 H+ [cytoplasmic]. T00823 C7 (1.0Orthophosphate(EXTR)+1.0H+(EXTR)<=>1.0Orthophosphate(CYTO)+1.0H+(CYTO)), encoded by KLLA0A01694g or KLLA0C12309g or KLLA0E06755g or KLLA0E20945g.
- C00149 (S)-Malate [cytoplasmic] + C00009 Orthophosphate [mitochondrial] ⇌ C00149 (S)-Malate [mitochondrial] + C00009 Orthophosphate [cytoplasmic]. T01259 C4 (1.0(S)-Malate(CYTO)+1.0Orthophosphate(MITO)<=>1.0(S)-Malate(MITO)+1.0Orthophosphate(CYTO)), encoded by KLLA0B12826g or KLLA0D04950g or KLLA0D07073g or KLLA0D15015g or KLLA0F04697g.
- C00009 Orthophosphate [cytoplasmic] ⇌ C00009 Orthophosphate [extracellular]. T00016 3880 C9 (1.0Orthophosphate(CYTO)<=>1.0Orthophosphate(EXTR)), encoded by GRP78_KLLA0D09559g.
- C00009 Orthophosphate [extracellular] → C00009 Orthophosphate [cytoplasmic]. T02343 C7 (1.0Orthophosphate(EXTR)=>1.0Orthophosphate(CYTO)), encoded by KLLA0F27467g.
- C00197 3-Phospho-D-glycerate [extracellular] + C00009 Orthophosphate [cytoplasmic] ⇌ C00197 3-Phospho-D-glycerate [cytoplasmic] + C00009 Orthophosphate [extracellular]. T02267 1 0 C7 (1.03-Phospho-D-glycerate(EXTR)+1.0Orthophosphate(CYTO)<=>1.03-Phospho-D-glycerate(CYTO)+1.0Orthophosphate(EXTR)), encoded by KLLA0B07689g or KLLA0F08569g.
- C00009 Orthophosphate [extracellular] + C00080 H+ [extracellular] → C00009 Orthophosphate [cytoplasmic] + C00080 H+ [cytoplasmic]. T01740 C7 (1.0Orthophosphate(EXTR)+1.0H+(EXTR)=>1.0Orthophosphate(CYTO)+1.0H+(CYTO)), encoded by KLLA0F04169g or KLLA0F06160g or PHO87_KLULA_KLLA0C03454g.
- C00074 Phosphoenolpyruvate [extracellular] + C00009 Orthophosphate [cytoplasmic] ⇌ C00074 Phosphoenolpyruvate [cytoplasmic] + C00009 Orthophosphate [extracellular]. T02271 C7 (1.0Phosphoenolpyruvate(EXTR)+1.0Orthophosphate(CYTO)<=>1.0Phosphoenolpyruvate(CYTO)+1.0Orthophosphate(EXTR)), encoded by KLLA0B07689g or KLLA0F08569g.
- C00074 Phosphoenolpyruvate [extracellular] ⇌ C00074 Phosphoenolpyruvate [cytoplasmic]. T00821 537 C7 (1.0Phosphoenolpyruvate(EXTR)<=>1.0Phosphoenolpyruvate(CYTO)), encoded by GRP78_KLLA0D09559g or KLLA0E01167g or KLLA0E15423g.
- C00311 Isocitrate [extracellular] + C00074 Phosphoenolpyruvate [cytoplasmic] + C00080 H+ [extracellular] ⇌ C00311 Isocitrate [cytoplasmic] + C00074 Phosphoenolpyruvate [extracellular] + C00080 H+ [cytoplasmic]. T01345 C9 (1.0Isocitrate(EXTR)+1.0Phosphoenolpyruvate(CYTO)+1.0H+(EXTR)<=>1.0Isocitrate(CYTO)+1.0Phosphoenolpyruvate(EXTR)+1.0H+(CYTO)), encoded by AAC_KLLA0E12365g or KLLA0B12826g or KLLA0D04950g or KLLA0D07073g or KLLA0D15015g or KLLA0E02817g or KLLA0E08911g or KLLA0E09703g or KLLA0E15445g or KLLA0F04697g.
- C00080 H+ [cytoplasmic] + C00183 L-Valine [extracellular] ⇌ C00080 H+ [extracellular] + C00183 L-Valine [cytoplasmic]. T01504 C7 (1.0H+(CYTO)+1.0L-Valine(EXTR)<=>1.0H+(EXTR)+1.0L-Valine(CYTO)), encoded by KLLA0A04631g or KLLA0A06886g or KLLA0A06930g or KLLA0B00352g or KLLA0B06798g or KLLA0B13233g or KLLA0C18931g or KLLA0D19941g or KLLA0E03829g or KLLA0E09637g or KLLA0E09879g or KLLA0E16281g or KLLA0E24113g or KLLA0F03311g or KLLA0F07645g or KLLA0F13684g or KLLA0F17776g or KLLA0F18106g.
- C00002 ATP [cytoplasmic] + C00001 H2O [cytoplasmic] + C00183 L-Valine [cytoplasmic] → C00009 Orthophosphate [cytoplasmic] + C00008 ADP [cytoplasmic] + C00183 L-Valine [extracellular]. T02578 0 0 906 0 0 C7 (1.0ATP(CYTO)+1.0H2O(CYTO)+1.0L-Valine(CYTO)=>1.0Orthophosphate(CYTO)+1.0ADP(CYTO)+1.0L-Valine(EXTR)), encoded by KLLA0D04554g or KLLA0F21692g.
- C01172_beta-D-Glucose 6-phosphate_C6H13O9P [extracellular] + C00009 Orthophosphate [cytoplasmic] ⇌ C01172_beta-D-Glucose 6-phosphate_C6H13O9P [cytoplasmic] + C00009 Orthophosphate [extracellular]. T00734 C7 (1.0beta-D-Glucose6-phosphate(EXTR)+1.0Orthophosphate(CYTO)<=>1.0beta-D-Glucose6-phosphate(CYTO)+1.0Orthophosphate(EXTR)), encoded by KLLA0B07689g or KLLA0F08569g or KLLA0F10131g.
- C01172_beta-D-Glucose 6-phosphate_C6H13O9P [cytoplasmic] ⇌ C01172_beta-D-Glucose 6-phosphate_C6H13O9P [extracellular]. T00016 594 C9 (1.0beta-D-Glucose6-phosphate(CYTO)<=>1.0beta-D-Glucose6-phosphate(EXTR)), encoded by GRP78_KLLA0D09559g or KLLA0E15423g.
- C00149 (S)-Malate [extracellular] + C00009 Orthophosphate [cytoplasmic] ⇌ C00149 (S)-Malate [cytoplasmic] + C00009 Orthophosphate [extracellular]. T01259 C9 (1.0(S)-Malate(EXTR)+1.0Orthophosphate(CYTO)<=>1.0(S)-Malate(CYTO)+1.0Orthophosphate(EXTR)), encoded by KLLA0B12826g or KLLA0D04950g or KLLA0D07073g or KLLA0D15015g or KLLA0F04697g.
- C00009 Orthophosphate [cytoplasmic] + C00042 Succinate [extracellular] ⇌ C00009 Orthophosphate [extracellular] + C00042 Succinate [cytoplasmic]. T01261 C9 (1.0Orthophosphate(CYTO)+1.0Succinate(EXTR)<=>1.0Orthophosphate(EXTR)+1.0Succinate(CYTO)), encoded by KLLA0B12826g or KLLA0D04950g or KLLA0D07073g or KLLA0D15015g or KLLA0F04697g.
- C00002 ATP [cytoplasmic] + C00001 H2O [cytoplasmic] + C00042 Succinate [cytoplasmic] → C00009 Orthophosphate [cytoplasmic] + C00008 ADP [cytoplasmic] + C00042 Succinate [extracellular]. T02578 0 0 908 0 0 C7 (1.0ATP(CYTO)+1.0H2O(CYTO)+1.0Succinate(CYTO)=>1.0Orthophosphate(CYTO)+1.0ADP(CYTO)+1.0Succinate(EXTR)), encoded by KLLA0D04554g or KLLA0F21692g.
- C00009 Orthophosphate [extracellular] + C00080 H+ [cytoplasmic] ⇌ C00009 Orthophosphate [cytoplasmic] + C00080 H+ [extracellular]. T01288 C9 (1.0Orthophosphate(EXTR)+1.0H+(CYTO)<=>1.0Orthophosphate(CYTO)+1.0H+(EXTR)), encoded by AAC_KLLA0E12365g or KLLA0B12826g or KLLA0D07073g or KLLA0D15015g or KLLA0E09703g or KLLA0F04697g.
- C00009 Orthophosphate [cytoplasmic] + C00080 H+ [cytoplasmic] ⇌ C00009 Orthophosphate [mitochondrial] + C00080 H+ [mitochondrial]. T01288 C4 (1.0Orthophosphate(CYTO)+1.0H+(CYTO)<=>1.0Orthophosphate(MITO)+1.0H+(MITO)), encoded by AAC_KLLA0E12365g or KLLA0B12826g or KLLA0D07073g or KLLA0D15015g or KLLA0E09703g or KLLA0F04697g.
- C02571 O-Acetylcarnitine [cytoplasmic] + C00080 H+ [mitochondrial] ⇌ C02571 O-Acetylcarnitine [mitochondrial] + C00080 H+ [cytoplasmic]. T01386 C4 (1.0O-Acetylcarnitine(CYTO)+1.0H+(MITO)<=>1.0O-Acetylcarnitine(MITO)+1.0H+(CYTO)), encoded by AAC_KLLA0E12365g or KLLA0B12826g or KLLA0D04950g or KLLA0D07073g or KLLA0D14036g or KLLA0D15015g or KLLA0E08911g or KLLA0E09703g or KLLA0E15445g or KLLA0F04697g.
- C00080 H+ [cytoplasmic] ⇌ C00080 H+ [endoplasmic_reticulum]. T H C8 (H+(CYTO)<=>H+(E.R.)), no gene assigned.
- C00082 L-Tyrosine [extracellular] + C00080 H+ [cytoplasmic] ⇌ C00082 L-Tyrosine [cytoplasmic] + C00080 H+ [extracellular]. T01485 C7 (1.0L-Tyrosine(EXTR)+1.0H+(CYTO)<=>1.0L-Tyrosine(CYTO)+1.0H+(EXTR)), encoded by KLLA0A04631g or KLLA0A06886g or KLLA0A06930g or KLLA0B00352g or KLLA0B06798g or KLLA0B13233g or KLLA0C18931g or KLLA0D19941g or KLLA0E00507g or KLLA0E03829g or KLLA0E09637g or KLLA0E09879g or KLLA0E16281g or KLLA0E24113g or KLLA0F03311g or KLLA0F07645g or KLLA0F13684g or KLLA0F17776g or KLLA0F18106g.
- C00080 H+ [extracellular] + C00064 L-Glutamine [extracellular] → C00080 H+ [cytoplasmic] + C00064 L-Glutamine [cytoplasmic]. T00884 C7 (1.0H+(EXTR)+1.0L-Glutamine(EXTR)=>1.0H+(CYTO)+1.0L-Glutamine(CYTO)), encoded by KLLA0A06666g or KLLA0A06886g or KLLA0A06930g or KLLA0A10813g or KLLA0A11770g or KLLA0B00385g or KLLA0B06776g or KLLA0B09922g or KLLA0B13233g or KLLA0B14685g or KLLA0C01606g or KLLA0C02277g or KLLA0C02343g or KLLA0C02365g or KLLA0C13277g or KLLA0C15521g or KLLA0C15873g or KLLA0D09779g or KLLA0D16830g or KLLA0E00507g or KLLA0E06931g or KLLA0E08559g or KLLA0E12959g or KLLA0E13795g or KLLA0E14675g or KLLA0E16281g or KLLA0E24993g or KLLA0F01012g or KLLA0F04125g or KLLA0F04257g or KLLA0F23419g or KLLA0F27093g.
- C00077 L-Ornithine [cytoplasmic] + C00080 H+ [mitochondrial] ⇌ C00077 L-Ornithine [mitochondrial] + C00080 H+ [cytoplasmic]. T01394 1 0 C4 (1.0L-Ornithine(CYTO)+1.0H+(MITO)<=>1.0L-Ornithine(MITO)+1.0H+(CYTO)), encoded by AAC_KLLA0E12365g or KLLA0B12826g or KLLA0D04950g or KLLA0D07073g or KLLA0D15015g or KLLA0E02817g or KLLA0E09703g or KLLA0E15445g or KLLA0F04697g or LEU5_KLULA_KLLA0E18701g.
- C00255 Riboflavin [extracellular] + C00080 H+ [cytoplasmic] → C00255 Riboflavin [cytoplasmic] + C00080 H+ [extracellular]. T00714 749 0 C7 (1.0Riboflavin(EXTR)+1.0H+(CYTO)=>1.0Riboflavin(CYTO)+1.0H+(EXTR)), encoded by KLLA0A04631g or KLLA0B00352g or KLLA0B06798g or KLLA0C18931g or KLLA0C19272g or KLLA0D12606g or KLLA0D19941g or KLLA0E03829g or KLLA0E09637g or KLLA0E09879g or KLLA0E24113g or KLLA0F03311g or KLLA0F13684g or KLLA0F17776g or KLLA0F18106g.
- C00152 L-Asparagine [extracellular] + C00080 H+ [extracellular] → C00152 L-Asparagine [cytoplasmic] + C00080 H+ [cytoplasmic]. T00882 C7 (1.0L-Asparagine(EXTR)+1.0H+(EXTR)=>1.0L-Asparagine(CYTO)+1.0H+(CYTO)), encoded by KLLA0A06666g or KLLA0A06886g or KLLA0A06930g or KLLA0A10813g or KLLA0A11770g or KLLA0B00385g or KLLA0B06776g or KLLA0B09922g or KLLA0B13233g or KLLA0B14685g or KLLA0C01606g or KLLA0C02277g or KLLA0C02343g or KLLA0C02365g or KLLA0C13277g or KLLA0C15521g or KLLA0C15873g or KLLA0D09779g or KLLA0D16830g or KLLA0E00507g or KLLA0E06931g or KLLA0E08559g or KLLA0E12959g or KLLA0E13795g or KLLA0E14675g or KLLA0E16281g or KLLA0E24993g or KLLA0F01012g or KLLA0F04125g or KLLA0F04257g or KLLA0F23419g or KLLA0F27093g.
- C00116 Glycerol [extracellular] + C00080 H+ [extracellular] ⇌ C00116 Glycerol [cytoplasmic] + C00080 H+ [cytoplasmic]. T00183 C7 (1.0Glycerol(EXTR)+1.0H+(EXTR)<=>1.0Glycerol(CYTO)+1.0H+(CYTO)), encoded by FRT1_KLLA0E09021g or HGT1_KLLA0A11110g or KLLA0A03223g or KLLA0B00264g or KLLA0C12309g or KLLA0D00253g or KLLA0D00374g or KLLA0D05379g or KLLA0D19953g or KLLA0E00287g or KLLA0E01783g or KLLA0E03037g or KLLA0E06755g or KLLA0E14653g or KLLA0E20945g or KLLA0E25015g or KLLA0F05181g or KLLA0F06853g or KLLA0F26246g or LAC12_KLLA0B14861g or RAG1_KLLA0D13310g.
- C00121 D-Ribose [extracellular] + C00080 H+ [extracellular] ⇌ C00121 D-Ribose [cytoplasmic] + C00080 H+ [cytoplasmic]. T00180 C7 (1.0D-Ribose(EXTR)+1.0H+(EXTR)<=>1.0D-Ribose(CYTO)+1.0H+(CYTO)), encoded by FRT1_KLLA0E09021g or HGT1_KLLA0A11110g or KLLA0A03223g or KLLA0B00264g or KLLA0C12309g or KLLA0D00253g or KLLA0D00374g or KLLA0D05379g or KLLA0D19953g or KLLA0E00287g or KLLA0E01783g or KLLA0E03037g or KLLA0E06755g or KLLA0E20945g or KLLA0E25015g or KLLA0F05181g or KLLA0F06853g or KLLA0F26246g or LAC12_KLLA0B14861g or RAG1_KLLA0D13310g.
- C11713 2-Naphthol [cytoplasmic] + C00080 H+ [extracellular] ⇌ C11713 2-Naphthol [extracellular] + C00080 H+ [cytoplasmic]. T00714 19 0 C7 (1.02-Naphthol(CYTO)+1.0H+(EXTR)<=>1.02-Naphthol(EXTR)+1.0H+(CYTO)), encoded by KLLA0A04631g or KLLA0B00352g or KLLA0B06798g or KLLA0C18931g or KLLA0C19272g or KLLA0D12606g or KLLA0D19941g or KLLA0E03829g or KLLA0E09637g or KLLA0E09879g or KLLA0E24113g or KLLA0F03311g or KLLA0F13684g or KLLA0F17776g or KLLA0F18106g.
- C00379 Xylitol [extracellular] + C00080 H+ [extracellular] ⇌ C00379 Xylitol [cytoplasmic] + C00080 H+ [cytoplasmic]. T00189 C7 (1.0Xylitol(EXTR)+1.0H+(EXTR)<=>1.0Xylitol(CYTO)+1.0H+(CYTO)), encoded by FRT1_KLLA0E09021g or HGT1_KLLA0A11110g or KLLA0A03223g or KLLA0B00264g or KLLA0C12309g or KLLA0D00253g or KLLA0D00374g or KLLA0D05379g or KLLA0D19953g or KLLA0E00287g or KLLA0E01783g or KLLA0E03037g or KLLA0E06755g or KLLA0E14653g or KLLA0E20945g or KLLA0E25015g or KLLA0F05181g or KLLA0F06853g or KLLA0F26246g or LAC12_KLLA0B14861g or RAG1_KLLA0D13310g.
- C00794 D-Sorbitol [extracellular] + C00080 H+ [extracellular] ⇌ C00794 D-Sorbitol [cytoplasmic] + C00080 H+ [cytoplasmic]. T00187 C7 (1.0D-Sorbitol(EXTR)+1.0H+(EXTR)<=>1.0D-Sorbitol(CYTO)+1.0H+(CYTO)), encoded by FRT1_KLLA0E09021g or HGT1_KLLA0A11110g or KLLA0A03223g or KLLA0B00264g or KLLA0C12309g or KLLA0D00253g or KLLA0D00374g or KLLA0D05379g or KLLA0D19953g or KLLA0E00287g or KLLA0E01783g or KLLA0E03037g or KLLA0E06755g or KLLA0E20945g or KLLA0E25015g or KLLA0F05181g or KLLA0F06853g or KLLA0F26246g or LAC12_KLLA0B14861g or RAG1_KLLA0D13310g.
- C00080 H+ [extracellular] + C00469 Ethanol [cytoplasmic] ⇌ C00080 H+ [cytoplasmic] + C00469 Ethanol [extracellular]. T00714 838 0 C7 (1.0H+(EXTR)+1.0Ethanol(CYTO)<=>1.0H+(CYTO)+1.0Ethanol(EXTR)), encoded by KLLA0A04631g or KLLA0B00352g or KLLA0B06798g or KLLA0C18931g or KLLA0C19272g or KLLA0D12606g or KLLA0D19941g or KLLA0E03829g or KLLA0E09637g or KLLA0E09879g or KLLA0E24113g or KLLA0F03311g or KLLA0F13684g or KLLA0F17776g or KLLA0F18106g.
- C00080 H+ [extracellular] + C00062 L-Arginine [cytoplasmic] ⇌ C00080 H+ [cytoplasmic] + C00062 L-Arginine [extracellular]. T00644 2 0 C7 (1.0H+(EXTR)+1.0L-Arginine(CYTO)<=>1.0H+(CYTO)+1.0L-Arginine(EXTR)), encoded by AAC_KLLA0E12365g or KLLA0A04631g or KLLA0B00352g or KLLA0B06798g or KLLA0B12826g or KLLA0B13233g or KLLA0C18931g or KLLA0D04950g or KLLA0D07073g or KLLA0D15015g or KLLA0D19941g or KLLA0E00507g or KLLA0E02817g or KLLA0E03829g or KLLA0E09637g or KLLA0E09703g or KLLA0E09879g or KLLA0E15445g or KLLA0E24113g or KLLA0F03311g or KLLA0F04697g or KLLA0F07645g or KLLA0F13684g or KLLA0F17776g or KLLA0F18106g.
- C00037 Glycine [cytoplasmic] + C00080 H+ [extracellular] ⇌ C00037 Glycine [extracellular] + C00080 H+ [cytoplasmic]. T00714 2391 0 C7 (1.0Glycine(CYTO)+1.0H+(EXTR)<=>1.0Glycine(EXTR)+1.0H+(CYTO)), encoded by KLLA0A04631g or KLLA0B00352g or KLLA0B06798g or KLLA0B13233g or KLLA0C18931g or KLLA0C19272g or KLLA0D12606g or KLLA0D19941g or KLLA0E00507g or KLLA0E03829g or KLLA0E09637g or KLLA0E09879g or KLLA0E24113g or KLLA0F03311g or KLLA0F07645g or KLLA0F13684g or KLLA0F17776g or KLLA0F18106g.
- C00002 ATP [cytoplasmic] + C00001 H2O [cytoplasmic] + C00037 Glycine [extracellular] → C00009 Orthophosphate [cytoplasmic] + C00008 ADP [cytoplasmic] + C00037 Glycine [cytoplasmic]. T02699 0 0 2391 0 0 C7 (1.0ATP(CYTO)+1.0H2O(CYTO)+1.0Glycine(EXTR)=>1.0Orthophosphate(CYTO)+1.0ADP(CYTO)+1.0Glycine(CYTO)), encoded by KLLA0D03476g.
- C00008 ADP [extracellular] ⇌ C00008 ADP [cytoplasmic]. T01918 267 C7 (1.0ADP(EXTR)<=>1.0ADP(CYTO)), encoded by KLLA0F15862g.
- C00008 ADP [mitochondrial] + C00010 CoA [cytoplasmic] ⇌ C00008 ADP [cytoplasmic] + C00010 CoA [mitochondrial]. T01204 C4 (1.0ADP(MITO)+1.0CoA(CYTO)<=>1.0ADP(CYTO)+1.0CoA(MITO)), encoded by AAC_KLLA0E12365g or KLLA0D07073g or KLLA0D15015g or LEU5_KLULA_KLLA0E18701g.
- C00008 ADP [extracellular] + C00080 H+ [cytoplasmic] ⇌ C00008 ADP [cytoplasmic] + C00080 H+ [extracellular]. T01223 C9 (1.0ADP(EXTR)+1.0H+(CYTO)<=>1.0ADP(CYTO)+1.0H+(EXTR)), encoded by AAC_KLLA0E12365g or KLLA0B12826g or KLLA0D04950g or KLLA0D07073g or KLLA0D15015g or KLLA0E02817g or KLLA0E08911g or KLLA0E15445g or KLLA0F04697g.
- C00008 ADP [cytoplasmic] + C00080 H+ [mitochondrial] ⇌ C00008 ADP [mitochondrial] + C00080 H+ [cytoplasmic]. T01223 C4 (1.0ADP(CYTO)+1.0H+(MITO)<=>1.0ADP(MITO)+1.0H+(CYTO)), encoded by AAC_KLLA0E12365g or KLLA0B11319g or KLLA0B12826g or KLLA0D04950g or KLLA0D07073g or KLLA0D14036g or KLLA0D15015g or KLLA0E02817g or KLLA0E08911g or KLLA0E15445g or KLLA0F04697g or LEU5_KLULA_KLLA0E18701g.
- C00080 H+ [extracellular] + C00188 L-Threonine [cytoplasmic] ⇌ C00080 H+ [cytoplasmic] + C00188 L-Threonine [extracellular]. T00714 901 0 C7 (1.0H+(EXTR)+1.0L-Threonine(CYTO)<=>1.0H+(CYTO)+1.0L-Threonine(EXTR)), encoded by KLLA0A04631g or KLLA0B00352g or KLLA0B06798g or KLLA0B13233g or KLLA0C18931g or KLLA0C19272g or KLLA0D12606g or KLLA0D19941g or KLLA0E00507g or KLLA0E03829g or KLLA0E09637g or KLLA0E09879g or KLLA0E24113g or KLLA0F03311g or KLLA0F07645g or KLLA0F13684g or KLLA0F17776g or KLLA0F18106g.
- C00157 Phosphatidylcholine [cytoplasmic] + C00080 H+ [extracellular] ⇌ C00157 Phosphatidylcholine [extracellular] + C00080 H+ [cytoplasmic]. T00714 2078 0 C7 (1.0Phosphatidylcholine(CYTO)+1.0H+(EXTR)<=>1.0Phosphatidylcholine(EXTR)+1.0H+(CYTO)), encoded by KLLA0A04631g or KLLA0B00352g or KLLA0B06798g or KLLA0C18931g or KLLA0C19272g or KLLA0D12606g or KLLA0D19941g or KLLA0E03829g or KLLA0E09637g or KLLA0E09879g or KLLA0E24113g or KLLA0F03311g or KLLA0F13684g or KLLA0F17776g or KLLA0F18106g.
- C00712_(9Z)-Octadecenoic acid_C18H34O2 [cytoplasmic] + C00080 H+ [extracellular] ⇌ C00712_(9Z)-Octadecenoic acid_C18H34O2 [extracellular] + C00080 H+ [cytoplasmic]. T00624 C7 (1.0(9Z)-Octadecenoicacid(CYTO)+1.0H+(EXTR)<=>1.0(9Z)-Octadecenoicacid(EXTR)+1.0H+(CYTO)), encoded by KLLA0D19941g or KLLA0E09879g or KLLA0F17776g.
- C01595 Linoleate [cytoplasmic] + C00080 H+ [extracellular] ⇌ C01595 Linoleate [extracellular] + C00080 H+ [cytoplasmic]. T00622 C7 (1.0Linoleate(CYTO)+1.0H+(EXTR)<=>1.0Linoleate(EXTR)+1.0H+(CYTO)), encoded by KLLA0D19941g or KLLA0E09879g or KLLA0F17776g.
- C02679_Dodecanoic acid_C12H24O2 [cytoplasmic] + C00080 H+ [extracellular] ⇌ C02679_Dodecanoic acid_C12H24O2 [extracellular] + C00080 H+ [cytoplasmic]. T00621 C7 (1.0Dodecanoicacid(CYTO)+1.0H+(EXTR)<=>1.0Dodecanoicacid(EXTR)+1.0H+(CYTO)), encoded by KLLA0D19941g or KLLA0E09879g or KLLA0F17776g.
- C00080 H+ [extracellular] + C16545_Tamoxifen N-oxide_C26H29NO2 [cytoplasmic] ⇌ C00080 H+ [cytoplasmic] + C16545_Tamoxifen N-oxide_C26H29NO2 [extracellular]. T00714 935 0 C7 (1.0H+(EXTR)+1.0TamoxifenN-oxide(CYTO)<=>1.0H+(CYTO)+1.0TamoxifenN-oxide(EXTR)), encoded by KLLA0A04631g or KLLA0B00352g or KLLA0B06798g or KLLA0C18931g or KLLA0C19272g or KLLA0D12606g or KLLA0D19941g or KLLA0E03829g or KLLA0E09637g or KLLA0E09879g or KLLA0E24113g or KLLA0F03311g or KLLA0F13684g or KLLA0F17776g or KLLA0F18106g.
- C00137 myo-Inositol [extracellular] + C00080 H+ [extracellular] ⇌ C00137 myo-Inositol [cytoplasmic] + C00080 H+ [cytoplasmic]. T00162 C7 (1.0myo-Inositol(EXTR)+1.0H+(EXTR)<=>1.0myo-Inositol(CYTO)+1.0H+(CYTO)), encoded by ALG10_KLLA0E15797g or FRT1_KLLA0E09021g or HGT1_KLLA0A11110g or KLLA0A03223g or KLLA0B00264g or KLLA0C12309g or KLLA0D00253g or KLLA0D00374g or KLLA0D05379g or KLLA0D19953g or KLLA0E00287g or KLLA0E01783g or KLLA0E03037g or KLLA0E06755g or KLLA0E14653g or KLLA0E20945g or KLLA0E25015g or KLLA0F05181g or KLLA0F06853g or KLLA0F26246g or LAC12_KLLA0B14861g or RAG1_KLLA0D13310g.
- C00022 Pyruvate [cytoplasmic] + C00080 H+ [cytoplasmic] ⇌ C00022 Pyruvate [mitochondrial] + C00080 H+ [mitochondrial]. T00265 C4 (1.0Pyruvate(CYTO)+1.0H+(CYTO)<=>1.0Pyruvate(MITO)+1.0H+(MITO)), encoded by KLLA0E19361g.
- C00007 Oxygen [mitochondrial] + 4 C00126_Ferrocytochrome c_C42H44FeN8O8S2R4 [mitochondrial] + 6 C00080 H+ [mitochondrial] → 2 C00001 H2O [mitochondrial] + 4 C00125_Ferricytochrome c_C42H44FeN8O8S2R4 [mitochondrial] + 6 C00080 H+ [cytoplasmic]. T03074 C4 (1.0Oxygen(MITO)+4.0Ferrocytochromec(MITO)+6.0H+(MITO)=>2.0H2O(MITO)+4.0Ferricytochromec(MITO)+6.0H+(CYTO)), encoded by ATP18_KLULA_KLLA0B04400g or ATP8_KllafMp04 or COX2_KllafMp06 or COX3_KllafMp08 or COX5_KLULA_KLLA0F03641g or COX7_KLULA_KLLA0B08712g or COX8_KLLA0B03311g or COX9_KLLA0B03289g or KLLA0B10769g or KLLA0B11451g or KLLA0C11957g or KLLA0D07007g or KLLA0E23211g.
- C00106 Uracil [cytoplasmic] + C00080 H+ [extracellular] ⇌ C00106 Uracil [extracellular] + C00080 H+ [cytoplasmic]. T00714 1295 0 C7 (1.0Uracil(CYTO)+1.0H+(EXTR)<=>1.0Uracil(EXTR)+1.0H+(CYTO)), encoded by KLLA0A04631g or KLLA0B00352g or KLLA0B06798g or KLLA0C18931g or KLLA0C19272g or KLLA0D12606g or KLLA0D19941g or KLLA0E03829g or KLLA0E09637g or KLLA0E09879g or KLLA0E24113g or KLLA0F03311g or KLLA0F13684g or KLLA0F17776g or KLLA0F18106g.
- C00669 gamma-L-Glutamyl-L-cysteine [extracellular] + C00080 H+ [extracellular] ⇌ C00669 gamma-L-Glutamyl-L-cysteine [cytoplasmic] + C00080 H+ [cytoplasmic]. T00328 60 0 C7 (1.0gamma-L-Glutamyl-L-cysteine(EXTR)+1.0H+(EXTR)<=>1.0gamma-L-Glutamyl-L-cysteine(CYTO)+1.0H+(CYTO)), encoded by KLLA0A04081g or KLLA0A09449g or KLLA0C18678g or KLLA0C19019g or KLLA0D02970g or KLLA0D07370g or KLLA0D11330g or KLLA0E09571g or KLLA0F00286g or KLLA0F09405g.
- C00097 L-Cysteine [extracellular] + C00080 H+ [extracellular] ⇌ C00097 L-Cysteine [cytoplasmic] + C00080 H+ [cytoplasmic]. T00316 C7 (1.0L-Cysteine(EXTR)+1.0H+(EXTR)<=>1.0L-Cysteine(CYTO)+1.0H+(CYTO)), encoded by KLLA0A04081g or KLLA0A06193g or KLLA0A06886g or KLLA0A06930g or KLLA0A09449g or KLLA0B00352g or KLLA0B13233g or KLLA0C18678g or KLLA0C18931g or KLLA0D02970g or KLLA0D07370g or KLLA0D11330g or KLLA0D19941g or KLLA0E00507g or KLLA0E09571g or KLLA0E09879g or KLLA0E16281g or KLLA0F00286g or KLLA0F07645g or KLLA0F09405g or KLLA0F18106g.
- C00864 Pantothenate [extracellular] + C00080 H+ [extracellular] ⇌ C00864 Pantothenate [cytoplasmic] + C00080 H+ [cytoplasmic]. T00313 C7 (1.0Pantothenate(EXTR)+1.0H+(EXTR)<=>1.0Pantothenate(CYTO)+1.0H+(CYTO)), encoded by KLLA0A04081g or KLLA0A06193g or KLLA0A09449g or KLLA0B07953g or KLLA0C18678g or KLLA0C19019g or KLLA0D02970g or KLLA0D07370g or KLLA0D11330g or KLLA0D12716g or KLLA0E09571g or KLLA0F09405g.
- C00253 Nicotinate [extracellular] + C00080 H+ [extracellular] ⇌ C00253 Nicotinate [cytoplasmic] + C00080 H+ [cytoplasmic]. T00307 C7 (1.0Nicotinate(EXTR)+1.0H+(EXTR)<=>1.0Nicotinate(CYTO)+1.0H+(CYTO)), encoded by KLLA0A01694g or KLLA0A04081g or KLLA0A04631g or KLLA0A06193g or KLLA0A09449g or KLLA0B00352g or KLLA0B06798g or KLLA0C18678g or KLLA0C18931g or KLLA0C19019g or KLLA0D02970g or KLLA0D07370g or KLLA0D11330g or KLLA0D12716g or KLLA0D19941g or KLLA0E03829g or KLLA0E09571g or KLLA0E09637g or KLLA0E09879g or KLLA0E24113g or KLLA0F00286g or KLLA0F03311g or KLLA0F09405g or KLLA0F10043g or KLLA0F13684g or KLLA0F17776g or KLLA0F18106g.
- C02350 (S)(+)-Allantoin [extracellular] + C00080 H+ [extracellular] ⇌ C02350 (S)(+)-Allantoin [cytoplasmic] + C00080 H+ [cytoplasmic]. T00327 2 0 C7 (1.0(S)(+)-Allantoin(EXTR)+1.0H+(EXTR)<=>1.0(S)(+)-Allantoin(CYTO)+1.0H+(CYTO)), encoded by KLLA0A04081g or KLLA0A09449g or KLLA0C18678g or KLLA0C19019g or KLLA0D02970g or KLLA0D07370g or KLLA0D11330g or KLLA0E09571g or KLLA0F00286g or KLLA0F09405g.
- C02348 (R)(-)-Allantoin [extracellular] + C00080 H+ [extracellular] ⇌ C02348 (R)(-)-Allantoin [cytoplasmic] + C00080 H+ [cytoplasmic]. T00327 1 0 C7 (1.0(R)(-)-Allantoin(EXTR)+1.0H+(EXTR)<=>1.0(R)(-)-Allantoin(CYTO)+1.0H+(CYTO)), encoded by KLLA0A04081g or KLLA0A09449g or KLLA0C18678g or KLLA0C19019g or KLLA0D02970g or KLLA0D07370g or KLLA0D11330g or KLLA0E09571g or KLLA0F00286g or KLLA0F09405g.
- C00642 4-Hydroxyphenylacetate [extracellular] + C00080 H+ [extracellular] ⇌ C00642 4-Hydroxyphenylacetate [cytoplasmic] + C00080 H+ [cytoplasmic]. T00331 C7 (1.04-Hydroxyphenylacetate(EXTR)+1.0H+(EXTR)<=>1.04-Hydroxyphenylacetate(CYTO)+1.0H+(CYTO)), encoded by KLLA0A04081g or KLLA0A06193g or KLLA0A09449g or KLLA0C19019g or KLLA0D07370g or KLLA0D11330g or KLLA0F09405g.
- C00438 N-Carbamoyl-L-aspartate [extracellular] + C00080 H+ [extracellular] ⇌ C00438 N-Carbamoyl-L-aspartate [cytoplasmic] + C00080 H+ [cytoplasmic]. T00325 C7 (1.0N-Carbamoyl-L-aspartate(EXTR)+1.0H+(EXTR)<=>1.0N-Carbamoyl-L-aspartate(CYTO)+1.0H+(CYTO)), encoded by KLLA0A04081g or KLLA0A09449g or KLLA0C18678g or KLLA0C19019g or KLLA0D02970g or KLLA0D07370g or KLLA0D11330g or KLLA0E09571g or KLLA0F00286g or KLLA0F09405g.
- C00499 Allantoate [extracellular] + C00080 H+ [extracellular] ⇌ C00499 Allantoate [cytoplasmic] + C00080 H+ [cytoplasmic]. T00326 C7 (1.0Allantoate(EXTR)+1.0H+(EXTR)<=>1.0Allantoate(CYTO)+1.0H+(CYTO)), encoded by KLLA0A04081g or KLLA0A09449g or KLLA0C18678g or KLLA0C19019g or KLLA0D02970g or KLLA0D07370g or KLLA0D11330g or KLLA0E09571g or KLLA0F00286g or KLLA0F09405g.
- C01551 Allantoin [extracellular] + C00080 H+ [extracellular] ⇌ C01551 Allantoin [cytoplasmic] + C00080 H+ [cytoplasmic]. T00327 C7 (1.0Allantoin(EXTR)+1.0H+(EXTR)<=>1.0Allantoin(CYTO)+1.0H+(CYTO)), encoded by KLLA0A04081g or KLLA0A09449g or KLLA0C18678g or KLLA0C19019g or KLLA0D02970g or KLLA0D07370g or KLLA0D11330g or KLLA0E09571g or KLLA0F00286g or KLLA0F09405g.
- C00041 L-Alanine [cytoplasmic] + C00080 H+ [extracellular] ⇌ C00041 L-Alanine [extracellular] + C00080 H+ [cytoplasmic]. T00486 C7 (1.0L-Alanine(CYTO)+1.0H+(EXTR)<=>1.0L-Alanine(EXTR)+1.0H+(CYTO)), encoded by KLLA0A06886g or KLLA0A06930g or KLLA0A11770g or KLLA0B06798g or KLLA0B13233g or KLLA0E00507g or KLLA0E16281g or KLLA0E24113g or KLLA0F03311g or KLLA0F07645g.
- C00212 Adenosine [cytoplasmic] + C00080 H+ [extracellular] ⇌ C00212 Adenosine [extracellular] + C00080 H+ [cytoplasmic]. T00714 1110 0 C7 (1.0Adenosine(CYTO)+1.0H+(EXTR)<=>1.0Adenosine(EXTR)+1.0H+(CYTO)), encoded by KLLA0A04631g or KLLA0B00352g or KLLA0B06798g or KLLA0C18931g or KLLA0C19272g or KLLA0D12606g or KLLA0D19941g or KLLA0E03829g or KLLA0E09637g or KLLA0E09879g or KLLA0E24113g or KLLA0F03311g or KLLA0F13684g or KLLA0F17776g or KLLA0F18106g.
- C00019 S-Adenosyl-L-methionine [cytoplasmic] + C00080 H+ [extracellular] ⇌ C00019 S-Adenosyl-L-methionine [extracellular] + C00080 H+ [cytoplasmic]. T00714 1108 0 C7 (1.0S-Adenosyl-L-methionine(CYTO)+1.0H+(EXTR)<=>1.0S-Adenosyl-L-methionine(EXTR)+1.0H+(CYTO)), encoded by KLLA0A04631g or KLLA0B00352g or KLLA0B06798g or KLLA0C18931g or KLLA0C19272g or KLLA0D12606g or KLLA0D19941g or KLLA0E03829g or KLLA0E09637g or KLLA0E09879g or KLLA0E24113g or KLLA0F03311g or KLLA0F13684g or KLLA0F17776g or KLLA0F18106g.
- C00794 D-Sorbitol [cytoplasmic] + C00080 H+ [extracellular] ⇌ C00794 D-Sorbitol [extracellular] + C00080 H+ [cytoplasmic]. T00714 1238 0 C7 (1.0D-Sorbitol(CYTO)+1.0H+(EXTR)<=>1.0D-Sorbitol(EXTR)+1.0H+(CYTO)), encoded by KLLA0A04631g or KLLA0B00352g or KLLA0B06798g or KLLA0C18931g or KLLA0C19272g or KLLA0D12606g or KLLA0D19941g or KLLA0E03829g or KLLA0E09637g or KLLA0E09879g or KLLA0E24113g or KLLA0F03311g or KLLA0F13684g or KLLA0F17776g or KLLA0F18106g.
- C00080 H+ [cytoplasmic] + C00073 L-Methionine [extracellular] ⇌ C00080 H+ [extracellular] + C00073 L-Methionine [cytoplasmic]. T01528 C7 (1.0H+(CYTO)+1.0L-Methionine(EXTR)<=>1.0H+(EXTR)+1.0L-Methionine(CYTO)), encoded by KLLA0A04631g or KLLA0A06886g or KLLA0A06930g or KLLA0B00352g or KLLA0B06798g or KLLA0B13233g or KLLA0C18931g or KLLA0D19941g or KLLA0E03829g or KLLA0E09637g or KLLA0E09879g or KLLA0E16281g or KLLA0E24113g or KLLA0F03311g or KLLA0F07645g or KLLA0F13684g or KLLA0F17776g or KLLA0F18106g.
- C00002 ATP [cytoplasmic] + C00001 H2O [cytoplasmic] + C00073 L-Methionine [cytoplasmic] → C00009 Orthophosphate [cytoplasmic] + C00008 ADP [cytoplasmic] + C00073 L-Methionine [extracellular]. T02578 0 0 900 0 0 C7 (1.0ATP(CYTO)+1.0H2O(CYTO)+1.0L-Methionine(CYTO)=>1.0Orthophosphate(CYTO)+1.0ADP(CYTO)+1.0L-Methionine(EXTR)), encoded by DNF3_KLULA_DRS2_KLLA0E01651g or DRS2_KLULA_KLLA0A04015g or KLLA0D04554g or KLLA0F21692g or NEO1_KLULA_ALA2_KLLA0C08393g or SPF1_KLULA_KLLA0E22265g or YPK9_KLULA_KLLA0B08217g.
- C00008 ADP [cytoplasmic] + C00002 ATP [mitochondrial] ⇌ C00008 ADP [mitochondrial] + C00002 ATP [cytoplasmic]. T01185 C4 (1.0ADP(CYTO)+1.0ATP(MITO)<=>1.0ADP(MITO)+1.0ATP(CYTO)), encoded by AAC_KLLA0E12365g or KLLA0B11319g or KLLA0B12826g or KLLA0D07073g or KLLA0D15015g or KLLA0E02817g or KLLA0E09703g or LEU5_KLULA_KLLA0E18701g.
- C00002 ATP [cytoplasmic] + C00001 H2O [cytoplasmic] + C00533_Nitric oxide_NO [cytoplasmic] → C00009 Orthophosphate [cytoplasmic] + C00008 ADP [cytoplasmic] + C00533_Nitric oxide_NO [extracellular]. T02578 0 0 2393 0 0 C7 (1.0ATP(CYTO)+1.0H2O(CYTO)+1.0Nitricoxide(CYTO)=>1.0Orthophosphate(CYTO)+1.0ADP(CYTO)+1.0Nitricoxide(EXTR)), encoded by KLLA0D04554g or KLLA0F21692g.
- C00003 NAD+ [cytoplasmic] + C00008 ADP [mitochondrial] ⇌ C00003 NAD+ [mitochondrial] + C00008 ADP [cytoplasmic]. T01317 C4 (1.0NAD+(CYTO)+1.0ADP(MITO)<=>1.0NAD+(MITO)+1.0ADP(CYTO)), encoded by AAC_KLLA0E12365g or KLLA0B11319g or KLLA0B12826g or KLLA0D07073g or KLLA0D14036g or KLLA0D15015g or KLLA0E02817g or KLLA0E09703g or KLLA0E15445g or KLLA0F04697g or LEU5_KLULA_KLLA0E18701g.
- C00003 NAD+ [extracellular] + C00008 ADP [cytoplasmic] ⇌ C00003 NAD+ [cytoplasmic] + C00008 ADP [extracellular]. T01317 C9 (1.0NAD+(EXTR)+1.0ADP(CYTO)<=>1.0NAD+(CYTO)+1.0ADP(EXTR)), encoded by AAC_KLLA0E12365g or KLLA0B12826g or KLLA0D07073g or KLLA0D15015g or KLLA0E02817g or KLLA0E09703g or KLLA0E15445g or KLLA0F04697g.
- C00003 NAD+ [extracellular] + C00360 dAMP [cytoplasmic] ⇌ C00003 NAD+ [cytoplasmic] + C00360 dAMP [extracellular]. T01199 C9 (1.0NAD+(EXTR)+1.0dAMP(CYTO)<=>1.0NAD+(CYTO)+1.0dAMP(EXTR)), encoded by AAC_KLLA0E12365g or KLLA0B12826g or KLLA0D07073g or KLLA0D15015g or KLLA0E02817g or KLLA0E09703g or KLLA0E15445g or KLLA0F04697g.
- C00003 NAD+ [extracellular] + C00362 dGMP [cytoplasmic] ⇌ C00003 NAD+ [cytoplasmic] + C00362 dGMP [extracellular]. T01200 C9 (1.0NAD+(EXTR)+1.0dGMP(CYTO)<=>1.0NAD+(CYTO)+1.0dGMP(EXTR)), encoded by AAC_KLLA0E12365g or KLLA0B12826g or KLLA0D07073g or KLLA0D15015g or KLLA0E02817g or KLLA0E09703g or KLLA0E15445g or KLLA0F04697g.
- C00003 NAD+ [extracellular] + C00020 AMP [cytoplasmic] ⇌ C00003 NAD+ [cytoplasmic] + C00020 AMP [extracellular]. T01318 C9 (1.0NAD+(EXTR)+1.0AMP(CYTO)<=>1.0NAD+(CYTO)+1.0AMP(EXTR)), encoded by AAC_KLLA0E12365g or KLLA0B12826g or KLLA0D07073g or KLLA0D15015g or KLLA0E02817g or KLLA0E09703g or KLLA0E15445g or KLLA0F04697g.

Subsystem: Transporters pathway